RHEA:23372: UDP-N-acetylmuramate--L-alanine ligase (part 2 of 3)

- Ectopseudomonas mendocina (strain ymp) (Pseudomonas mendocina): murC, UDP-N-acetylmuramate--L-alanine ligase (A4XQS5; by sequence model)
- Endomicrobium trichonymphae: murC, UDP-N-acetylmuramate--L-alanine ligase (B1GYM8; by sequence model)
- Enterobacter sp. (strain 638): murC, UDP-N-acetylmuramate--L-alanine ligase (A4W6J4; by sequence model)
- Enterococcus faecalis (strain ATCC 700802 / V583): murC, UDP-N-acetylmuramate--L-alanine ligase (Q833N6; by sequence model)
- Erythrobacter litoralis (strain HTCC2594): murC, UDP-N-acetylmuramate--L-alanine ligase (Q2NCY9; by sequence model)
- Escherichia coli (strain 55989 / EAEC): murC, UDP-N-acetylmuramate--L-alanine ligase (B7LFW1; by sequence model)
- Escherichia coli (strain ATCC 8739 / DSM 1576 / NBRC 3972 / NCIMB 8545 / WDCM 00012 / Crooks): murC, UDP-N-acetylmuramate--L-alanine ligase (B1IR87; by sequence model)
- Escherichia coli (strain K12 / DH10B): murC, UDP-N-acetylmuramate--L-alanine ligase (B1XC68; by sequence model)
- Escherichia coli (strain K12 / MC4100 / BW2952): murC, UDP-N-acetylmuramate--L-alanine ligase (C4ZRI6; by sequence model)
- Escherichia coli (strain SE11): murC, UDP-N-acetylmuramate--L-alanine ligase (B6HZ68; by sequence model)
- Escherichia coli (strain SMS-3-5 / SECEC): murC, UDP-N-acetylmuramate--L-alanine ligase (B1LG28; by sequence model)
- Escherichia coli (strain UTI89 / UPEC): murC, UDP-N-acetylmuramate--L-alanine ligase (Q1RGA4; by sequence model)
- Escherichia coli O127:H6 (strain E2348/69 / EPEC): murC, UDP-N-acetylmuramate--L-alanine ligase (B7UIE1; by sequence model)
- Escherichia coli O139:H28 (strain E24377A / ETEC): murC, UDP-N-acetylmuramate--L-alanine ligase (A7ZHI2; by sequence model)
- Escherichia coli O157:H7: murC, UDP-N-acetylmuramate--L-alanine ligase (P65471; by sequence model)
- Escherichia coli O157:H7 (strain EC4115 / EHEC): murC, UDP-N-acetylmuramate--L-alanine ligase (B5YZC7; by sequence model)
- Escherichia coli O17:K52:H18 (strain UMN026 / ExPEC): murC, UDP-N-acetylmuramate--L-alanine ligase (B7N7W4; by sequence model)
- Escherichia coli O1:K1 / APEC: murC, UDP-N-acetylmuramate--L-alanine ligase (A1A7D6; by sequence model)
- Escherichia coli O45:K1 (strain S88 / ExPEC): murC, UDP-N-acetylmuramate--L-alanine ligase (B7MAL4; by sequence model)
- Escherichia coli O6:H1 (strain CFT073 / ATCC 700928 / UPEC): murC, UDP-N-acetylmuramate--L-alanine ligase (P65470; by sequence model)
- Escherichia coli O6:K15:H31 (strain 536 / UPEC): murC, UDP-N-acetylmuramate--L-alanine ligase (Q0TLP8; by sequence model)
- Escherichia coli O7:K1 (strain IAI39 / ExPEC): murC, UDP-N-acetylmuramate--L-alanine ligase (B7NHJ7; by sequence model)
- Escherichia coli O8 (strain IAI1): murC, UDP-N-acetylmuramate--L-alanine ligase (B7M134; by sequence model)
- Escherichia coli O81 (strain ED1a): murC, UDP-N-acetylmuramate--L-alanine ligase (B7MNV0; by sequence model)
- Escherichia coli O9:H4 (strain HS): murC, UDP-N-acetylmuramate--L-alanine ligase (A7ZW43; by sequence model)
- Escherichia fergusonii (strain ATCC 35469 / DSM 13698 / CCUG 18766 / IAM 14443 / JCM 21226 / LMG 7866 / NBRC 102419 / NCTC 12128 / CDC 0568-73): murC, UDP-N-acetylmuramate--L-alanine ligase (B7LWF7; by sequence model)
- Exiguobacterium artemiae (strain DSM 17290 / CCUG 55495 / CIP 109462 / JCM 13490 / 255-15) (Exiguobacterium sibiricum): murC, UDP-N-acetylmuramate--L-alanine ligase (B1YKE8; by sequence model)
- Exiguobacterium sp. (strain ATCC BAA-1283 / AT1b): murC, UDP-N-acetylmuramate--L-alanine ligase (C4L4P1; by sequence model)
- Flavobacterium johnsoniae (strain ATCC 17061 / DSM 2064 / JCM 8514 / BCRC 14874 / CCUG 350202 / NBRC 14942 / NCIMB 11054 / UW101) (Cytophaga johnsonae): murC, UDP-N-acetylmuramate--L-alanine ligase (A5FIY4; by sequence model)
- Flavobacterium psychrophilum (strain ATCC 49511 / DSM 21280 / CIP 103535 / JIP02/86): murC, UDP-N-acetylmuramate--L-alanine ligase (A6H194; by sequence model)
- Francisella philomiragia subsp. philomiragia (strain ATCC 25017 / CCUG 19701 / FSC 153 / O#319-036): murC, UDP-N-acetylmuramate--L-alanine ligase (B0TW67; by sequence model)
- Francisella tularensis subsp. holarctica (strain FTNF002-00 / FTA): murC, UDP-N-acetylmuramate--L-alanine ligase (A7N9L2; by sequence model)
- Francisella tularensis subsp. holarctica (strain LVS): murC, UDP-N-acetylmuramate--L-alanine ligase (Q2A5N4; by sequence model)
- Francisella tularensis subsp. mediasiatica (strain FSC147): murC, UDP-N-acetylmuramate--L-alanine ligase (B2SE51; by sequence model)
- Francisella tularensis subsp. novicida (strain ATCC 15482 / CCUG 33449 / U112): murC, UDP-N-acetylmuramate--L-alanine ligase (A0Q425; by sequence model)
- Francisella tularensis subsp. tularensis (strain FSC 198): murC, UDP-N-acetylmuramate--L-alanine ligase (Q14JK2; by sequence model)
- Francisella tularensis subsp. tularensis (strain SCHU S4 / Schu 4): murC, UDP-N-acetylmuramate--L-alanine ligase (Q5NI50; by sequence model)
- Francisella tularensis subsp. tularensis (strain WY96-3418): murC, UDP-N-acetylmuramate--L-alanine ligase (A4J011; by sequence model)
- Frankia alni (strain DSM 45986 / CECT 9034 / ACN14a): murC, UDP-N-acetylmuramate--L-alanine ligase (Q0RNN9; by sequence model)
- Frankia casuarinae (strain DSM 45818 / CECT 9043 / HFP020203 / CcI3): murC, UDP-N-acetylmuramate--L-alanine ligase (Q2JD48; by sequence model)
- Fusobacterium nucleatum subsp. nucleatum (strain ATCC 25586 / DSM 15643 / BCRC 10681 / CIP 101130 / JCM 8532 / KCTC 2640 / LMG 13131 / VPI 4355): murC, UDP-N-acetylmuramate--L-alanine ligase (Q8RDQ2; by sequence model)
- Geobacillus kaustophilus (strain HTA426): murC, UDP-N-acetylmuramate--L-alanine ligase (Q5KW36; by sequence model)
- Geobacillus sp. (strain WCH70): murC, UDP-N-acetylmuramate--L-alanine ligase (C5D6B2; by sequence model)
- Geobacillus thermodenitrificans (strain NG80-2): murC, UDP-N-acetylmuramate--L-alanine ligase (A4IRW1; by sequence model)
- Geobacter metallireducens (strain ATCC 53774 / DSM 7210 / GS-15): murC, UDP-N-acetylmuramate--L-alanine ligase (Q39YL8; by sequence model)
- Geobacter sp. (strain M21): murC, UDP-N-acetylmuramate--L-alanine ligase (C6DZK7; by sequence model)
- Geobacter sulfurreducens (strain ATCC 51573 / DSM 12127 / PCA): murC, UDP-N-acetylmuramate--L-alanine ligase (P61679; by sequence model)
- Geotalea daltonii (strain DSM 22248 / JCM 15807 / FRC-32) (Geobacter daltonii): murC, UDP-N-acetylmuramate--L-alanine ligase (B9M173; by sequence model)
- Geotalea uraniireducens (strain Rf4) (Geobacter uraniireducens): murC, UDP-N-acetylmuramate--L-alanine ligase (A5G8J9; by sequence model)
- Gillisella ampelina (strain ATCC BAA-846 / DSM 112012 / S4) (Agrobacterium vitis): murC, UDP-N-acetylmuramate--L-alanine ligase (B9JY53; by sequence model)
- Glaesserella parasuis serovar 5 (strain SH0165) (Haemophilus parasuis): murC, UDP-N-acetylmuramate--L-alanine ligase (B8F3B7; by sequence model)
- Gloeobacter violaceus (strain ATCC 29082 / PCC 7421): murC, UDP-N-acetylmuramate--L-alanine ligase (Q7NI67; by sequence model)
- Gloeothece citriformis (strain PCC 7424) (Cyanothece sp. (strain PCC 7424)): murC, UDP-N-acetylmuramate--L-alanine ligase (B7KHE9; by sequence model)
- Gluconacetobacter diazotrophicus (strain ATCC 49037 / DSM 5601 / CCUG 37298 / CIP 103539 / LMG 7603 / PAl5): murC, UDP-N-acetylmuramate--L-alanine ligase (A9H0J3; by sequence model)
- Gluconobacter oxydans (strain 621H) (Gluconobacter suboxydans): murC, UDP-N-acetylmuramate--L-alanine ligase (Q5FUJ4; by sequence model)
- Granulibacter bethesdensis (strain ATCC BAA-1260 / CGDNIH1): murC, UDP-N-acetylmuramate--L-alanine ligase (Q0BV26; by sequence model)
- Haemophilus ducreyi (strain 35000HP / ATCC 700724): murC, UDP-N-acetylmuramate--L-alanine ligase (Q7VMY1; by sequence model)
- Haemophilus influenzae (strain 86-028NP): murC, UDP-N-acetylmuramate--L-alanine ligase (Q4QLF7; by sequence model)
- Haemophilus influenzae (strain ATCC 51907 / DSM 11121 / KW20 / Rd): murC, UDP-N-acetylmuramate--L-alanine ligase (P45066)
- Haemophilus influenzae (strain PittEE): murC, UDP-N-acetylmuramate--L-alanine ligase (A5UCW7; by sequence model)
- Haemophilus influenzae (strain PittGG): murC, UDP-N-acetylmuramate--L-alanine ligase (A5UIR3; by sequence model)
- Hahella chejuensis (strain KCTC 2396): murC, UDP-N-acetylmuramate--L-alanine ligase (Q2S9Z3; by sequence model)
- Halalkalibacterium halodurans (strain ATCC BAA-125 / DSM 18197 / FERM 7344 / JCM 9153 / C-125) (Bacillus halodurans): murC, UDP-N-acetylmuramate--L-alanine ligase (Q9K7W1; by sequence model)
- Halorhodospira halophila (strain DSM 244 / SL1) (Ectothiorhodospira halophila (strain DSM 244 / SL1)): murC, UDP-N-acetylmuramate--L-alanine ligase (A1WYU2; by sequence model)
- Hamiltonella defensa subsp. Acyrthosiphon pisum (strain 5AT): murC, UDP-N-acetylmuramate--L-alanine ligase (C4K735; by sequence model)
- Helicobacter pylori (strain ATCC 700392 / 26695) (Campylobacter pylori): murC, UDP-N-acetylmuramate--L-alanine ligase (O25340; by sequence model)
- Helicobacter pylori (strain HPAG1): murC, UDP-N-acetylmuramate--L-alanine ligase (Q1CTP9; by sequence model)
- Helicobacter pylori (strain J99 / ATCC 700824) (Campylobacter pylori J99): murC, UDP-N-acetylmuramate--L-alanine ligase (Q9ZLL2; by sequence model)
- Helicobacter pylori (strain P12): murC, UDP-N-acetylmuramate--L-alanine ligase (B6JLL1; by sequence model)
- Helicobacter pylori (strain Shi470): murC, UDP-N-acetylmuramate--L-alanine ligase (B2UTK2; by sequence model)
- Herminiimonas arsenicoxydans: murC, UDP-N-acetylmuramate--L-alanine ligase (A4G8T7; by sequence model)
- Histophilus somni (strain 129Pt) (Haemophilus somnus): murC, UDP-N-acetylmuramate--L-alanine ligase (Q0I1D2; by sequence model)
- Histophilus somni (strain 2336) (Haemophilus somnus): murC, UDP-N-acetylmuramate--L-alanine ligase (B0US68; by sequence model)
- Hydrogenobaculum sp. (strain Y04AAS1): murC, UDP-N-acetylmuramate--L-alanine ligase (B4U813; by sequence model)
- Hydrogenovibrio crunogenus (strain DSM 25203 / XCL-2) (Thiomicrospira crunogena): murC, UDP-N-acetylmuramate--L-alanine ligase (Q31I43; by sequence model)
- Hyphomonas neptunium (strain ATCC 15444): murC, UDP-N-acetylmuramate--L-alanine ligase (Q0BXU4; by sequence model)
- Idiomarina loihiensis (strain ATCC BAA-735 / DSM 15497 / L2-TR): murC, UDP-N-acetylmuramate--L-alanine ligase (Q5R0M0; by sequence model)
- Jannaschia sp. (strain CCS1): murC, UDP-N-acetylmuramate--L-alanine ligase (Q28NN6; by sequence model)
- Janthinobacterium sp. (strain Marseille) (Minibacterium massiliensis): murC, UDP-N-acetylmuramate--L-alanine ligase (A6T2F7; by sequence model)
- Kineococcus radiotolerans (strain ATCC BAA-149 / DSM 14245 / SRS30216): murC, UDP-N-acetylmuramate--L-alanine ligase (A6WCX3; by sequence model)
- Klebsiella pneumoniae subsp. pneumoniae (strain ATCC 700721 / MGH 78578): murC, UDP-N-acetylmuramate--L-alanine ligase (A6T4N4; by sequence model)
- Klebsiella variicola (strain 342) (Klebsiella pneumoniae): murC, UDP-N-acetylmuramate--L-alanine ligase (B5Y1U6; by sequence model)
- Koribacter versatilis (strain Ellin345): murC, UDP-N-acetylmuramate--L-alanine ligase (Q1IKH1; by sequence model)
- Lachnoclostridium phytofermentans (strain ATCC 700394 / DSM 18823 / ISDg) (Clostridium phytofermentans): murC, UDP-N-acetylmuramate--L-alanine ligase (A9KQI8; by sequence model)
- Lachnospira eligens (strain ATCC 27750 / DSM 3376 / VPI C15-48 / C15-B4) (Eubacterium eligens): murC, UDP-N-acetylmuramate--L-alanine ligase (C4Z4L9; by sequence model)
- Lacticaseibacillus casei (strain BL23) (Lactobacillus casei): murC, UDP-N-acetylmuramate--L-alanine ligase (B3WF58; by sequence model)
- Lacticaseibacillus paracasei (strain ATCC 334 / BCRC 17002 / CCUG 31169 / CIP 107868 / KCTC 3260 / NRRL B-441) (Lactobacillus paracasei): murC, UDP-N-acetylmuramate--L-alanine ligase (Q037Y8; by sequence model)
- Lactiplantibacillus plantarum (strain ATCC BAA-793 / NCIMB 8826 / WCFS1) (Lactobacillus plantarum): murC, UDP-N-acetylmuramate--L-alanine ligase (Q88WZ5; by sequence model)
- Lactobacillus acidophilus (strain ATCC 700396 / NCK56 / N2 / NCFM): murC, UDP-N-acetylmuramate--L-alanine ligase (Q5FIS8; by sequence model)
- Lactobacillus delbrueckii subsp. bulgaricus (strain ATCC 11842 / DSM 20081 / BCRC 10696 / JCM 1002 / NBRC 13953 / NCIMB 11778 / NCTC 12712 / WDCM 00102 / Lb 14): murC, UDP-N-acetylmuramate--L-alanine ligase (Q1G9A0; by sequence model)
- Lactobacillus delbrueckii subsp. bulgaricus (strain ATCC BAA-365 / Lb-18): murC, UDP-N-acetylmuramate--L-alanine ligase (Q049E9; by sequence model)
- Lactobacillus gasseri (strain ATCC 33323 / DSM 20243 / BCRC 14619 / CIP 102991 / JCM 1131 / KCTC 3163 / NCIMB 11718 / NCTC 13722 / AM63): murC, UDP-N-acetylmuramate--L-alanine ligase (Q041T4; by sequence model)
- Lactobacillus helveticus (strain DPC 4571): murC, UDP-N-acetylmuramate--L-alanine ligase (A8YWG1; by sequence model)
- Lactobacillus johnsonii (strain CNCM I-12250 / La1 / NCC 533): murC, UDP-N-acetylmuramate--L-alanine ligase (P61680; by sequence model)
- Lactococcus lactis subsp. cremoris (strain MG1363): murC, UDP-N-acetylmuramate--L-alanine ligase (A2RNJ0; by sequence model)
- Lactococcus lactis subsp. cremoris (strain SK11): murC, UDP-N-acetylmuramate--L-alanine ligase (Q02W92; by sequence model)
- Lactococcus lactis subsp. lactis (strain IL1403) (Streptococcus lactis): murC, UDP-N-acetylmuramate--L-alanine ligase (Q9CE10; by sequence model)
- Laribacter hongkongensis (strain HLHK9): murC, UDP-N-acetylmuramate--L-alanine ligase (C1D5L5; by sequence model)
- Latilactobacillus sakei subsp. sakei (strain 23K) (Lactobacillus sakei subsp. sakei): murC, UDP-N-acetylmuramate--L-alanine ligase (Q38XY8; by sequence model)
- Lawsonia intracellularis (strain PHE/MN1-00): murC, UDP-N-acetylmuramate--L-alanine ligase (Q1MPB8; by sequence model)
- Legionella pneumophila (strain Corby): murC, UDP-N-acetylmuramate--L-alanine ligase (A5IAW2; by sequence model)
- Legionella pneumophila (strain Lens): murC, UDP-N-acetylmuramate--L-alanine ligase (Q5WTI7; by sequence model)
- Legionella pneumophila (strain Paris): murC, UDP-N-acetylmuramate--L-alanine ligase (Q5X1S6; by sequence model)
- Legionella pneumophila subsp. pneumophila (strain Philadelphia 1 / ATCC 33152 / DSM 7513): murC, UDP-N-acetylmuramate--L-alanine ligase (Q5ZSA5; by sequence model)
- Leifsonia xyli subsp. xyli (strain CTCB07): murC, UDP-N-acetylmuramate--L-alanine ligase (Q6AE65; by sequence model)
- Leptothrix cholodnii (strain ATCC 51168 / LMG 8142 / SP-6) (Leptothrix discophora (strain SP-6)): murC, UDP-N-acetylmuramate--L-alanine ligase (B1XYR4; by sequence model)
- Leuconostoc citreum (strain KM20): murC, UDP-N-acetylmuramate--L-alanine ligase (B1MZK4; by sequence model)
- Leuconostoc mesenteroides subsp. mesenteroides (strain ATCC 8293 / DSM 20343 / BCRC 11652 / CCM 1803 / JCM 6124 / NCDO 523 / NBRC 100496 / NCIMB 8023 / NCTC 12954 / NRRL B-1118 / 37Y): murC, UDP-N-acetylmuramate--L-alanine ligase (Q03YA3; by sequence model)
- Levilactobacillus brevis (strain ATCC 367 / BCRC 12310 / CIP 105137 / JCM 1170 / LMG 11437 / NCIMB 947 / NCTC 947) (Lactobacillus brevis): murC, UDP-N-acetylmuramate--L-alanine ligase (Q03RJ2; by sequence model)
- Ligilactobacillus salivarius (strain UCC118) (Lactobacillus salivarius): murC, UDP-N-acetylmuramate--L-alanine ligase (Q1WUP1; by sequence model)
- Limosilactobacillus fermentum (strain NBRC 3956 / LMG 18251) (Lactobacillus fermentum): murC, UDP-N-acetylmuramate--L-alanine ligase (B2GDC4; by sequence model)
- Limosilactobacillus reuteri (strain DSM 20016) (Lactobacillus reuteri): murC, UDP-N-acetylmuramate--L-alanine ligase (A5VKY3; by sequence model)
- Listeria innocua serovar 6a (strain ATCC BAA-680 / CLIP 11262): murC, UDP-N-acetylmuramate--L-alanine ligase (Q92BA4; by sequence model)
- Listeria monocytogenes serotype 4a (strain HCC23): murC, UDP-N-acetylmuramate--L-alanine ligase (B8DHD7; by sequence model)
- Listeria monocytogenes serotype 4b (strain CLIP80459): murC, UDP-N-acetylmuramate--L-alanine ligase (C1KVQ2; by sequence model)
- Listeria monocytogenes serotype 4b (strain F2365): murC, UDP-N-acetylmuramate--L-alanine ligase (Q71Z62; by sequence model)
- Listeria monocytogenes serovar 1/2a (strain ATCC BAA-679 / EGD-e): murC, UDP-N-acetylmuramate--L-alanine ligase (Q8Y6S8; by sequence model)
- Listeria welshimeri serovar 6b (strain ATCC 35897 / DSM 20650 / CCUG 15529 / CIP 8149 / NCTC 11857 / SLCC 5334 / V8): murC, UDP-N-acetylmuramate--L-alanine ligase (A0AJ57; by sequence model)
- Lysinibacillus sphaericus (strain C3-41): murC, UDP-N-acetylmuramate--L-alanine ligase (B1HX90; by sequence model)
- Macrococcoides caseolyticum (strain JCSC5402) (Macrococcus caseolyticus): murC, UDP-N-acetylmuramate--L-alanine ligase (B9E7F6; by sequence model)
- Magnetococcus marinus (strain ATCC BAA-1437 / JCM 17883 / MC-1): murC, UDP-N-acetylmuramate--L-alanine ligase (A0L5N0; by sequence model)
- Mannheimia succiniciproducens (strain KCTC 0769BP / MBEL55E): murC, UDP-N-acetylmuramate--L-alanine ligase (Q65RY7; by sequence model)
- Maricaulis maris (strain MCS10) (Caulobacter maris): murC, UDP-N-acetylmuramate--L-alanine ligase (Q0AMW8; by sequence model)
- Maridesulfovibrio salexigens (strain ATCC 14822 / DSM 2638 / NCIMB 8403 / VKM B-1763) (Desulfovibrio salexigens): murC, UDP-N-acetylmuramate--L-alanine ligase (C6BYG5; by sequence model)
- Marinobacter nauticus (strain ATCC 700491 / DSM 11845 / VT8) (Marinobacter aquaeolei): murC, UDP-N-acetylmuramate--L-alanine ligase (A1U3F7; by sequence model)
- Marinomonas sp. (strain MWYL1): murC, UDP-N-acetylmuramate--L-alanine ligase (A6VYJ7; by sequence model)
- Mesorhizobium japonicum (strain LMG 29417 / CECT 9101 / MAFF 303099) (Mesorhizobium loti (strain MAFF 303099)): murC, UDP-N-acetylmuramate--L-alanine ligase (Q98KB4; by sequence model)
- Methylibium petroleiphilum (strain ATCC BAA-1232 / LMG 22953 / PM1): murC, UDP-N-acetylmuramate--L-alanine ligase (A2SCY6; by sequence model)
- Methylobacillus flagellatus (strain ATCC 51484 / DSM 6875 / VKM B-1610 / KT): murC, UDP-N-acetylmuramate--L-alanine ligase (Q1GZ02; by sequence model)
- Methylobacterium nodulans (strain LMG 21967 / CNCM I-2342 / ORS 2060): murC, UDP-N-acetylmuramate--L-alanine ligase (B8IN63; by sequence model)
- Methylobacterium radiotolerans (strain ATCC 27329 / DSM 1819 / JCM 2831 / NBRC 15690 / NCIMB 10815 / 0-1): murC, UDP-N-acetylmuramate--L-alanine ligase (B1LXZ3; by sequence model)
- Methylobacterium sp. (strain 4-46): murC, UDP-N-acetylmuramate--L-alanine ligase (B0UFC6; by sequence model)
- Methylocella silvestris (strain DSM 15510 / CIP 108128 / LMG 27833 / NCIMB 13906 / BL2): murC, UDP-N-acetylmuramate--L-alanine ligase (B8ETM5; by sequence model)
- Methylococcus capsulatus (strain ATCC 33009 / NCIMB 11132 / Bath): murC, UDP-N-acetylmuramate--L-alanine ligase (Q604V8; by sequence model)
- Methylorubrum extorquens (strain CM4 / NCIMB 13688) (Methylobacterium extorquens): murC, UDP-N-acetylmuramate--L-alanine ligase (B7KSC2; by sequence model)
- Methylorubrum extorquens (strain PA1) (Methylobacterium extorquens): murC, UDP-N-acetylmuramate--L-alanine ligase (A9VWV4; by sequence model)
- Methylorubrum populi (strain ATCC BAA-705 / NCIMB 13946 / BJ001) (Methylobacterium populi): murC, UDP-N-acetylmuramate--L-alanine ligase (B1ZGP5; by sequence model)
- Microcystis aeruginosa (strain NIES-843 / IAM M-2473): murC, UDP-N-acetylmuramate--L-alanine ligase (B0JHH4; by sequence model)
- Moorella thermoacetica (strain ATCC 39073 / JCM 9320): murC, UDP-N-acetylmuramate--L-alanine ligase (Q2RK78; by sequence model)
- Mycobacterium avium (strain 104): murC, UDP-N-acetylmuramate--L-alanine ligase (A0QF53; by sequence model)
- Mycobacterium bovis (strain ATCC BAA-935 / AF2122/97): murC, UDP-N-acetylmuramate--L-alanine ligase (P65473; by sequence model)
- Mycobacterium bovis (strain BCG / Pasteur 1173P2): murC, UDP-N-acetylmuramate--L-alanine ligase (A1KKJ5; by sequence model)
- Mycobacterium bovis (strain BCG / Tokyo 172 / ATCC 35737 / TMC 1019): murC, UDP-N-acetylmuramate--L-alanine ligase (C1AQ68; by sequence model)
- Mycobacterium leprae (strain Br4923): murC, UDP-N-acetylmuramate--L-alanine ligase (B8ZQQ1; by sequence model)
- Mycobacterium leprae (strain TN): murC, UDP-N-acetylmuramate--L-alanine ligase (P57994; by sequence model)
- Mycobacterium marinum (strain ATCC BAA-535 / M): murC, UDP-N-acetylmuramate--L-alanine ligase (B2HGR5; by sequence model)
- Mycobacterium sp. (strain JLS): murC, UDP-N-acetylmuramate--L-alanine ligase (A3Q1L7; by sequence model)
- Mycobacterium sp. (strain KMS): murC, UDP-N-acetylmuramate--L-alanine ligase (A1UI53; by sequence model)
- Mycobacterium sp. (strain MCS): murC, UDP-N-acetylmuramate--L-alanine ligase (Q1B6X2; by sequence model)
- Mycobacterium tuberculosis (strain ATCC 25177 / H37Ra): murC, UDP-N-acetylmuramate--L-alanine ligase (A5U4H9; by sequence model)
- Mycobacterium tuberculosis (strain ATCC 25618 / H37Rv): murC, UDP-N-acetylmuramate--L-alanine ligase (P9WJL7; by sequence model)
- Mycobacterium tuberculosis (strain CDC 1551 / Oshkosh): murC, UDP-N-acetylmuramate--L-alanine ligase (P9WJL6; by sequence model)
- Mycobacterium ulcerans (strain Agy99): murC, UDP-N-acetylmuramate--L-alanine ligase (A0PTI6; by sequence model)
- Mycobacteroides abscessus (strain ATCC 19977 / DSM 44196 / CCUG 20993 / CIP 104536 / JCM 13569 / NCTC 13031 / TMC 1543 / L948) (Mycobacterium abscessus): murC, UDP-N-acetylmuramate--L-alanine ligase (B1MP38; by sequence model)
- Mycolicibacterium gilvum (strain PYR-GCK) (Mycobacterium gilvum (strain PYR-GCK)): murC, UDP-N-acetylmuramate--L-alanine ligase (A4TBE7; by sequence model)
- Mycolicibacterium paratuberculosis (strain ATCC BAA-968 / K-10) (Mycobacterium paratuberculosis): murC, UDP-N-acetylmuramate--L-alanine ligase (P61681; by sequence model)
- Mycolicibacterium smegmatis (strain ATCC 700084 / mc(2)155) (Mycobacterium smegmatis): murC, UDP-N-acetylmuramate--L-alanine ligase (A0R015; by sequence model)
- Mycolicibacterium vanbaalenii (strain DSM 7251 / JCM 13017 / BCRC 16820 / KCTC 9966 / NRRL B-24157 / PYR-1) (Mycobacterium vanbaalenii): murC, UDP-N-acetylmuramate--L-alanine ligase (A1TAW7; by sequence model)
- Myxococcus xanthus (strain DK1622): murC, UDP-N-acetylmuramate--L-alanine ligase (Q1D0T1; by sequence model)
- Neisseria gonorrhoeae (strain ATCC 700825 / FA 1090): murC, UDP-N-acetylmuramate--L-alanine ligase (Q5F6L9; by sequence model)
- Neisseria meningitidis serogroup A / serotype 4A (strain DSM 15465 / Z2491): murC, UDP-N-acetylmuramate--L-alanine ligase (Q9JSZ8; by sequence model)
- Neisseria meningitidis serogroup B (strain ATCC BAA-335 / MC58): murC, UDP-N-acetylmuramate--L-alanine ligase (Q9K0Y1; by sequence model)
- Neisseria meningitidis serogroup C (strain 053442): murC, UDP-N-acetylmuramate--L-alanine ligase (A9M2H2; by sequence model)
- Neisseria meningitidis serogroup C / serotype 2a (strain ATCC 700532 / DSM 15464 / FAM18): murC, UDP-N-acetylmuramate--L-alanine ligase (A1KVL2; by sequence model)
- Nitratidesulfovibrio vulgaris (strain ATCC 29579 / DSM 644 / CCUG 34227 / NCIMB 8303 / VKM B-1760 / Hildenborough) (Desulfovibrio vulgaris): murC, UDP-N-acetylmuramate--L-alanine ligase (P61678; by sequence model)
- Nitratidesulfovibrio vulgaris (strain DP4) (Desulfovibrio vulgaris): murC, UDP-N-acetylmuramate--L-alanine ligase (A1VBE9; by sequence model)
- Nitrobacter hamburgensis (strain DSM 10229 / NCIMB 13809 / X14): murC, UDP-N-acetylmuramate--L-alanine ligase (Q1QNU2; by sequence model)
- Nitrobacter winogradskyi (strain ATCC 25391 / DSM 10237 / CIP 104748 / NCIMB 11846 / Nb-255): murC, UDP-N-acetylmuramate--L-alanine ligase (Q3STS7; by sequence model)
- Nitrosococcus oceani (strain ATCC 19707 / BCRC 17464 / JCM 30415 / NCIMB 11848 / C-107): murC, UDP-N-acetylmuramate--L-alanine ligase (Q3J790; by sequence model)
- Nitrosomonas europaea (strain ATCC 19718 / CIP 103999 / KCTC 2705 / NBRC 14298): murC, UDP-N-acetylmuramate--L-alanine ligase (Q82VS2; by sequence model)
- Nitrosomonas eutropha (strain DSM 101675 / C91 / Nm57): murC, UDP-N-acetylmuramate--L-alanine ligase (Q0AJE2; by sequence model)
- Nitrosospira multiformis (strain ATCC 25196 / NCIMB 11849 / C 71): murC, UDP-N-acetylmuramate--L-alanine ligase (Q2Y639; by sequence model)
- Nocardia farcinica (strain IFM 10152): murC, UDP-N-acetylmuramate--L-alanine ligase (Q5YYX8; by sequence model)
- Nocardioides sp. (strain ATCC BAA-499 / JS614): murC, UDP-N-acetylmuramate--L-alanine ligase (A1SL79; by sequence model)
- Nostoc punctiforme (strain ATCC 29133 / PCC 73102): murC, UDP-N-acetylmuramate--L-alanine ligase (B2J717; by sequence model)
- Nostoc sp. (strain PCC 7120 / SAG 25.82 / UTEX 2576): murC, UDP-N-acetylmuramate--L-alanine ligase (Q8YM75; by sequence model)
- Novosphingobium aromaticivorans (strain ATCC 700278 / DSM 12444 / CCUG 56034 / CIP 105152 / NBRC 16084 / F199): murC, UDP-N-acetylmuramate--L-alanine ligase (Q2G994; by sequence model)
- Oceanobacillus iheyensis (strain DSM 14371 / CIP 107618 / JCM 11309 / KCTC 3954 / HTE831): murC, UDP-N-acetylmuramate--L-alanine ligase (Q8EP84; by sequence model)
- Oenococcus oeni (strain ATCC BAA-331 / PSU-1): murC, UDP-N-acetylmuramate--L-alanine ligase (Q04EI0; by sequence model)
- Oleidesulfovibrio alaskensis (strain ATCC BAA-1058 / DSM 17464 / G20) (Desulfovibrio alaskensis): murC, UDP-N-acetylmuramate--L-alanine ligase (Q313Q2; by sequence model)
- Orientia tsutsugamushi (strain Boryong) (Rickettsia tsutsugamushi): murC, UDP-N-acetylmuramate--L-alanine ligase (A5CD22; by sequence model)
- Paenarthrobacter aurescens (strain TC1): murC, UDP-N-acetylmuramate--L-alanine ligase (A1R5F9; by sequence model)
- Parabacteroides distasonis (strain ATCC 8503 / DSM 20701 / CIP 104284 / JCM 5825 / NCTC 11152): murC, UDP-N-acetylmuramate--L-alanine ligase (A6LEU2; by sequence model)
- Paraburkholderia phymatum (strain DSM 17167 / CIP 108236 / LMG 21445 / STM815) (Burkholderia phymatum): murC, UDP-N-acetylmuramate--L-alanine ligase (B2JHF9; by sequence model)
- Paraburkholderia phytofirmans (strain DSM 17436 / LMG 22146 / PsJN) (Burkholderia phytofirmans): murC, UDP-N-acetylmuramate--L-alanine ligase (B2SYX4; by sequence model)
- Paraburkholderia xenovorans (strain LB400): murC, UDP-N-acetylmuramate--L-alanine ligase (Q13TZ3; by sequence model)
- Paracidovorax citrulli (strain AAC00-1) (Acidovorax citrulli): murC, UDP-N-acetylmuramate--L-alanine ligase (A1TKD2; by sequence model)
- Paracoccus denitrificans (strain Pd 1222): murC, UDP-N-acetylmuramate--L-alanine ligase (A1BAL4; by sequence model)
- Paramagnetospirillum magneticum (strain ATCC 700264 / AMB-1) (Magnetospirillum magneticum): murC, UDP-N-acetylmuramate--L-alanine ligase (Q2W0H2; by sequence model)
- Parasynechococcus marenigrum (strain WH8102): murC, UDP-N-acetylmuramate--L-alanine ligase (Q7UA71; by sequence model)
- Parvibaculum lavamentivorans (strain DS-1 / DSM 13023 / NCIMB 13966): murC, UDP-N-acetylmuramate--L-alanine ligase (A7HVU8; by sequence model)
- Pasteurella multocida (strain Pm70): murC, UDP-N-acetylmuramate--L-alanine ligase (P57818; by sequence model)
- Pectobacterium atrosepticum (strain SCRI 1043 / ATCC BAA-672) (Erwinia carotovora subsp. atroseptica): murC, UDP-N-acetylmuramate--L-alanine ligase (Q6D0I4; by sequence model)
- Pectobacterium carotovorum subsp. carotovorum (strain PC1): murC, UDP-N-acetylmuramate--L-alanine ligase (C6DEU2; by sequence model)
- Pediococcus pentosaceus (strain ATCC 25745 / CCUG 21536 / LMG 10740 / 183-1w): murC, UDP-N-acetylmuramate--L-alanine ligase (Q03GC5; by sequence model)
- Pelagibacter ubique (strain HTCC1062): murC, UDP-N-acetylmuramate--L-alanine ligase (Q4FPK6; by sequence model)
- Pelobacter propionicus (strain DSM 2379 / NBRC 103807 / OttBd1): murC, UDP-N-acetylmuramate--L-alanine ligase (A1AU60; by sequence model)
- Pelodictyon phaeoclathratiforme (strain DSM 5477 / BU-1): murC, UDP-N-acetylmuramate--L-alanine ligase (B4SH48; by sequence model)
- Pelotomaculum thermopropionicum (strain DSM 13744 / JCM 10971 / SI): murC, UDP-N-acetylmuramate--L-alanine ligase (A5D144; by sequence model)
- Persephonella marina (strain DSM 14350 / EX-H1): murC, UDP-N-acetylmuramate--L-alanine ligase (C0QPY2; by sequence model)
- Phenylobacterium zucineum (strain HLK1): murC, UDP-N-acetylmuramate--L-alanine ligase (B4RFG2; by sequence model)
- Phocaeicola vulgatus (strain ATCC 8482 / DSM 1447 / JCM 5826 / CCUG 4940 / NBRC 14291 / NCTC 11154) (Bacteroides vulgatus): murC, UDP-N-acetylmuramate--L-alanine ligase (A6L070; by sequence model)
- Photobacterium profundum (strain SS9): murC, UDP-N-acetylmuramate--L-alanine ligase (Q6LMF7; by sequence model)
- Photorhabdus laumondii subsp. laumondii (strain DSM 15139 / CIP 105565 / TT01) (Photorhabdus luminescens subsp. laumondii): murC, UDP-N-acetylmuramate--L-alanine ligase (Q7N148; by sequence model)
- Polaromonas naphthalenivorans (strain CJ2): murC, UDP-N-acetylmuramate--L-alanine ligase (A1VST5; by sequence model)
- Polaromonas sp. (strain JS666 / ATCC BAA-500): murC, UDP-N-acetylmuramate--L-alanine ligase (Q12EL4; by sequence model)
- Polynucleobacter asymbioticus (strain DSM 18221 / CIP 109841 / QLW-P1DMWA-1) (Polynucleobacter necessarius subsp. asymbioticus): murC, UDP-N-acetylmuramate--L-alanine ligase (A4SV75; by sequence model)
- Polynucleobacter necessarius subsp. necessarius (strain STIR1): murC, UDP-N-acetylmuramate--L-alanine ligase (B1XT10; by sequence model)
- Porphyromonas gingivalis (strain ATCC 33277 / DSM 20709 / CIP 103683 / JCM 12257 / NCTC 11834 / 2561): murC, UDP-N-acetylmuramate--L-alanine ligase (B2RIF2; by sequence model)
- Porphyromonas gingivalis (strain ATCC BAA-308 / W83): murC, UDP-N-acetylmuramate--L-alanine ligase (Q51831)
- Prochlorococcus marinus (strain MIT 9303): murC, UDP-N-acetylmuramate--L-alanine ligase (A2C5M3; by sequence model)
- Prochlorococcus marinus (strain MIT 9313): murC, UDP-N-acetylmuramate--L-alanine ligase (Q7V9C3; by sequence model)
- Prochlorococcus marinus (strain NATL1A): murC, UDP-N-acetylmuramate--L-alanine ligase (A2BZC5; by sequence model)
- Prochlorococcus marinus (strain NATL2A): murC, UDP-N-acetylmuramate--L-alanine ligase (Q46I40; by sequence model)
- Prochlorococcus marinus (strain SARG / CCMP1375 / SS120): murC, UDP-N-acetylmuramate--L-alanine ligase (Q7VEJ1; by sequence model)
- Prochlorococcus marinus subsp. pastoris (strain CCMP1986 / NIES-2087 / MED4): murC, UDP-N-acetylmuramate--L-alanine ligase (Q7V3P8; by sequence model)
- Prosthecochloris aestuarii (strain DSM 271 / SK 413): murC, UDP-N-acetylmuramate--L-alanine ligase (B4S6Q8; by sequence model)
- Proteus mirabilis (strain HI4320): murC, UDP-N-acetylmuramate--L-alanine ligase (B4F110; by sequence model)
- Protochlamydia amoebophila (strain UWE25): murC, UDP-N-acetylmuramate--L-alanine ligase (Q6MBS8; by sequence model)
- Pseudoalteromonas atlantica (strain T6c / ATCC BAA-1087): murC, UDP-N-acetylmuramate--L-alanine ligase (Q15Q18; by sequence model)
- Pseudoalteromonas translucida (strain TAC 125): murC, UDP-N-acetylmuramate--L-alanine ligase (Q3IFY1; by sequence model)
- Pseudomonas aeruginosa (strain ATCC 15692 / DSM 22644 / CIP 104116 / JCM 14847 / LMG 12228 / 1C / PRS 101 / PAO1): murC, UDP-N-acetylmuramate--L-alanine ligase (Q9HW02; by sequence model)
